FANCD2 (Fanconi anemia, complementation group D2)
Signalling relations curated in SPIKE. Organism: Homo sapiens.

- Member of: FANCD2-BRCA2 (complex); FANCI/FANCD2  (complex)
- Upstream: ATM regulates (effect not stated) FANCD2 by phosphorylation [Matsuoka 2007, PMID 17525332]
- Upstream: USP1 inhibits (-) FANCD2 by deubiqitination [Huang 2006, PMID 16633336]
- Upstream: FANCL activates (+) FANCD2 by ubiquitination [Takata 2009, PMID 19622405]
- Upstream: ATM/NBN activates (+) FANCD2 by phosphorylation [Girard 2002, PMID 12082606]
- Upstream: ATR regulates (effect not stated) FANCD2 by phosphorylation. Stokes et al (Comb Lab) [Stokes 2007, PMID 18077418] [Stiff 2005, PMID 15616588] [Harper 2007, PMID 18082599]
- Upstream: CHEK1 activates (+) FANCD2 by phosphorylation [Zhi 2009, PMID 19861535]
- Upstream: ATR activates (+) FANCD2 by phosphorylation [Ho 2006, PMID 16943440]
- Upstream: FANC(A-B-C-E-F-G-L-M) activates (+) FANCD2 by ubiquitination. The E2 ubiquitine ligase is UBE2T. The catalytic subunit semms to be FANCL. [Kennedy 2005, PMID 16357213]
- Upstream: ATM activates (+) FANCD2 by phosphorylation [Shiloh Y 2003, PMID 12612651]
- Downstream: FANCD2 activates (+) BLM by methylation [Takata 2009, PMID 19622405]
- Downstream: FANCD2 activates (+) SLX4 by physical interaction [Yamamoto 2011, PMID 21464321]
- Downstream: FANCD2 activates (+) the regulation of FANCI by FANC(A-B-C-E-F-G-L-M) by physical interaction, acting on FANCL [Grompe 2007, PMID 17488615]
- Downstream: FANCD2 activates (+) FAN1 by physical interaction [Kitao 2011, PMID 21331524] [MacKay 2010, PMID 20603015]
- Interacts with: SCG2 (IP) [PMID 12874027]; ELOVL6 (Y2H) [PMID 12093742]; MEN1 (IP) [PMID 16997566]; FANCE (Y2H) [PMID 12093742, 17145710]; TNFRSF1B (Y2H) [PMID 14743216, 17145710]; TNFRSF1A (Y2H) [PMID 14743216, 17145710]; TRAF6 (Y2H) [PMID 14743216, 17145710]; PCNA (IP) [PMID 19704162]; BRCA2 (Y2H) [PMID 10749118, 15115758, 17145710]; DCLRE1B (IP) [PMID 18469862]; ssDNA [PMID 20538911]; dsDNA [PMID 20538911]; POLN (IP) [PMID 19995904]; SLX4 (IP) [PMID 21464321]; FANCI (IP) [PMID 17460694]; BRCA1 (IP) [PMID 11239454, 16713569]; BLM (IP) [PMID 19622405]